Cox8c (MGI:MGI:1922733)
GO-CAM causal activity model. Organism: Mus musculus.

Other statements:
- Cox8c (located in mitochondrion) [sequence alignment: PMID 12909344]